Regulator: CDR2 (cerebellar degeneration related protein 2)
Species: Homo sapiens
Database: CollecTRI2
Regulator class: other regulator or complex
Content: signed links from curated resources and from text mining of abstracts (ExTRI2); counts in brackets are statements of an increase or a decrease

Activated targets (4):
- CENPE (centromere protein E): SIGNOR (2 up, 0 down); PMID 20383333
- NUF2 (NUF2 component of NDC80 kinetochore complex): SIGNOR (2 up, 0 down); PMID 20383333
- AURKA (aurora kinase A): SIGNOR (2 up, 0 down); PMID 20383333
- TTK (TTK protein kinase): SIGNOR (2 up, 0 down); PMID 20383333
